1810065E05Rik (MGI:MGI:1917114)
Organism: Mus musculus
Type: Gene Ontology causal activity model

Annotated activities:
- 1810065E05Rik has no recorded molecular function [no data found: GO_REF:0000015]
- 1810065E05Rik acts causally upstream of or within response to bacterium [expression pattern: PMID 23012479]
Other statements:
- 1810065E05Rik has no recorded location [no data found: GO_REF:0000015]